An enzyme

Reaction:
* 2 S-adenosyl-L-methionine + a bacteriochlorophyllide c + H2O = a bacteriochlorophyllide e + 2 5'-deoxyadenosine + 2 L-methionine (overall reaction)
* (1a) S-adenosyl-L-methionine + a bacteriochlorophyllide c + H2O = a 7-(hydroxymethyl)bacteriochlorophyllide c + 5'-deoxyadenosine + L-methionine
* (1b) S-adenosyl-L-methionine + a 7-(hydroxymethyl)bacteriochlorophyllide c + H2O = a 7-(dihydroxymethyl)bacteriochlorophyllide c + 5'-deoxyadenosine + L-methionine
* (1c) a 7-(dihydroxymethyl)bacteriochlorophyllide c = a bacteriochlorophyllide e + H2O (spontaneous)

Reactions in KEGG:
* 2 S-Adenosyl-L-methionine + Bacteriochlorophyllide c + H2O <=> Bacteriochlorophyllide e + 2 5'-Deoxyadenosine + 2 L-Methionine (R11710)
* S-Adenosyl-L-methionine + Bacteriochlorophyllide c + H2O <=> 7-(Hydroxymethyl)bacteriochlorophyllide c + 5'-Deoxyadenosine + L-Methionine (R11484)
* S-Adenosyl-L-methionine + 7-(Hydroxymethyl)bacteriochlorophyllide c + H2O <=> 7-(Dihydroxymethyl)bacteriochlorophyllide c + 5'-Deoxyadenosine + L-Methionine (R10437)
* 7-(Dihydroxymethyl)bacteriochlorophyllide c <=> Bacteriochlorophyllide e + H2O (R11709)

Substrates:
* S-adenosyl-L-methionine; bacteriochlorophyllide c; H2O; 7-(hydroxymethyl)bacteriochlorophyllide c; 7-(dihydroxymethyl)bacteriochlorophyllide c

Products:
* bacteriochlorophyllide e; 5'-deoxyadenosine; L-methionine; 7-(hydroxymethyl)bacteriochlorophyllide c; 7-(dihydroxymethyl)bacteriochlorophyllide c; H2O

Pathways:
* Porphyrin metabolism (map00860)
* Biosynthesis of secondary metabolites (map01110)

The enzyme described above: bacteriochlorophyllide c C-71-hydroxylase
EC 1.17.98.2
Class: Oxidoreductases > Acting on CH or CH2 groups > With other, known, physiological acceptors
Systematic name: bacteriochlorophyllide-c:S-adenosyl-L-methionine oxidoreductase (C-71-hydroxylating)
Also called: bciD (gene name)

Comment:
* The enzyme, found in green sulfur bacteria (Chlorobiaceae), is a radical S-adenosyl-L-methionine (AdoMet) enzyme and contains a [4Fe-4S] cluster. It catalyses two consecutive hydroxylation reactions of the C-7 methyl group of bacteriochlorophyllide c to form a geminal diol intermediate that spontaneously dehydrates to produce the formyl group of bacteriochlorophyllide e.

Orthologs:
* bacteriochlorophyllide c C-7(1)-hydroxylase (bciD, K21312)

History:
* EC 1.17.98.2 created 2016, modified 2017

References:
* Harada J et al. Specific gene bciD for C7-methyl oxidation in bacteriochlorophyll e biosynthesis of brown-colored green sulfur bacteria. PLoS One 8:e60026 (2013) PMID:23560066
* Thweatt JL et al. BciD Is a Radical S-Adenosyl-l-methionine (SAM) Enzyme That Completes Bacteriochlorophyllide e Biosynthesis by Oxidizing a Methyl Group into a Formyl Group at C-7. J Biol Chem 292:1361-1373 (2017) PMID:27994052
